Reaction: trichloromethyl(.) + a reduced two electron carrier = chloroform + Acceptor
Not balanced or not checked.
Compounds:
- trichloromethyl(.) (MNXM1112470; chebi:30737), CCl3, charge 0, SMILES Cl[C](Cl)Cl
- a reduced two electron carrier (MNXM36; metacycM:Donor-H2), H4*, charge 0, SMILES [H][*]([H])([H])[H]
- chloroform (MNXM5083; chebi:35255), CHCl3, charge 0, SMILES [H]C(Cl)(Cl)Cl
- Acceptor (MNXM8975; keggC:C00028)

The same reaction in each source database:
- ModelSEED: trichloromethyl radical + Donor-H2 = 2 H+ + Chloroform + Acceptor

Names: RXN-8402.c

Source identifiers: ModelSEED rxn24898
MetaNetX MNXR177219
